Regulon: RbsR regulon
Species: Thermotoga naphthophila RKU-10
Database: RegPrecise 3
Biological process: Ribose utilization
Effector: Ribose
Regulator family: LacI
Regulator locus tag: Tnap_1791
Regulog: RbsR - Thermotogales
Regulator type: Transcription factor
Regulation mode: repressor
Size: 6 genes in 1 operons
Method: comparative genomics reconstruction; positions are relative to the first gene's start codon

Regulated operons:
Operon rbsK-rbsR-rbsD-rbsA-rbsC-rbsB
  Sites: TTGTGAAAACGATTTCGAAA at -56 (score 6.5); TTTCGAAAACGTTTTCAAAG at -44 (score 6.6)
  rbsK (Tnap_1790): Ribokinase (EC 2.7.1.15)
  rbsR (Tnap_1791): Predicted regulator of ribose utilization, LacI family
  rbsD (Tnap_1792): D-ribose pyranase (D-ribose mutarotase) (EC 5.5.1.n1)
  rbsA (Tnap_1793): Ribose ABC transport system, ATP-binding protein RbsA (TC 3.A.1.2.1)
  rbsC (Tnap_1794): Ribose ABC transport system, permease protein RbsC (TC 3.A.1.2.1)
  rbsB (Tnap_1795): Ribose ABC transport system, periplasmic ribose-binding protein RbsB (TC 3.A.1.2.1)
